C.I. Acid Red 114
Homo sapiens, Comparative Toxicogenomics Database, MeSH C087595

Interactions in context:
- C.I. Acid Red 114 inhibits the reaction [IYD protein results in increased metabolism of Monoiodotyrosine] (PMID 33352258)
